SCN10A (Homo sapiens): relations recorded in PathBank
These relations were computed from reaction records, so a cited paper may support only one of the underlying steps.

SCN10A catalyses a step that follows the step catalysed by ATP1B4; HCN4; SLC28A1; SLC28A2; SLC28A3; SLC29A1; SLC4A4 [PMID 1309946, 1325650, 7720699, 8626462, 8987816, 9037075 and 47 more].
SCN10A catalyses a step that precedes the step catalysed by ATP1B4; SLC28A1; SLC8A1.